Automatic matches of the figure's words to Homo sapiens gene names (unchecked): ADAM17, PIM2, SYK, NADK, SSTR2, LGALS3, PTPN2, HRAS, BCHE, RORA, AURKB, CHRM2, FLT4, CA12, DHCR7, BTK, PRKCD, TEK, ALK, MAPK3, ABCB1, SOAT2, ADA, SQLE, AURKA, EIF4H, SSTR4, RPS6KA3, LGALS9, XDH, FGF1, MAP3K7, MAP2K1, CDC7, JUN, CA9, FGF2, PGR, PTAFR, DAO, GPR35, ADORA2B, PPARA, SSTR3, CYP2C19, PREP, CDC25A, PIM3, VHL, PIK3CG, SRC, NPY5R, RORC, NR3C1, PPARD, CA7, CA14, MMP13, PRKCB, KDM4E, PTPRS, MMP14, AXL, NAMPT, ACP1, ADORA2A, TTR, TERT, MAPT, CNR2, SHBG, NR3C2, POLB, INSR, PRKCE, ACHE, EDNRA, NOS2, SELP, HSD17B1, ALOX15, MGMT, CDK6, ABL1, FLT3, LCK, ALPL, TOP2A, MMP7, MAP3K9, AR, IDO1, HK2, HPSE, SLC6A3, EPHA2, FBP1, IKBKB, PRKCH, LYN, ALOX12, MYLK, F10, CES2, NTRK2, GLRA2, METAP2, ABCG2, HRH4, KDR, G6PD, CCNA2, PTGER2, NRAS, MMP12, TNKS2, PARP1, CTSG, CAPN1, TNF, MMP3, ADRA2C, TNKS, CD38, NLRP3, PLA2G2A, GSK3B, HMGCR, KCNA3, MMP9, CFTR, CYP17A1, PLA2G7, SLC22A12, HRH3, AHCY, PLA2G4A, NMUR2, OGA, SLC28A3, SLC29A1, CDK5R1, CTSB, VDR, EGFR, HSPA8, PTGS2, AHR, F2, ERBB2, CDK5, FNTB, FDFT1, CDK1, PTPN6, PTK2, MMP2, ALDH2, ESRRA, F2R, TAS2R31, SREBF2, CA4, GSR, MAP3K8, FABP4, ESR2, ADORA3, F3, KIT, CDK2, SCD, PTPN13, PLK1, PLK4, ADRA2A, GRK6, CDK4, PFKFB3, PDGFRB, ADK, BRAF, LGALS7, SLC6A4, FABP3, TACR2, SNCA, SLC6A2, CYP19A1, CCNB2, FGFR1, MME, APP, PTGIR, PTPRC, PPARG, PTGES, CA13, EPHB4, IL2, PRKCA, NOX4, HSD11B2, PRKCG, HSD17B2, PTPRF, SLC28A2, HSD17B3, FABP5, PRKDC, FAAH, FABP1

Caption: “Disease-Pathway-Target-Component-Drug” network. The orange nodes represent signaling pathway involved in stroke, the green nodes represent ingredients of RPR, and the blue nodes represent the common targets between stroke and RPR
Paper: Investigation into the Potential Mechanism of Radix Paeoniae Rubra Against Ischemic Stroke Based on Network Pharmacology. Tingyu Wen, et al. Nutrients. 2024 Dec;16(24). PMC11678013, F2
Pathway figure: “Disease-Pathway-Target-Component-Drug” network
